STARD3: pathway-derived functional interactions
Reactome functional interaction network. Organism: Homo sapiens.

- STARD3 is functionally linked, without direction, to [same complex] STARD3NL.
- STARD3 is functionally linked, without direction, to [shared input] STAR.